A drug

Properties
* Formula: C12H8S
* Exact mass: 184.0347
* Mol weight: 184.26

Efficacy
* Keratolytic

Name of this drug: Dibenzothiophene (USAN)
KEGG drug D03777

Comment
* Same as: C20125

Cross-references
* CAS: 132-65-0
* PubChem: 17397866
* PDB-CCD: 83R[PDBj]
* LigandBox: D03777
* NIKKAJI: J2.523B
